Relations of Homo sapiens TMEM115 in Comparative Toxicogenomics Database, through Pathway Commons
Gene-to-gene relations here were derived automatically, often by joining two papers through a shared chemical. They need not mean that one gene acts on the other.

TMEM115 has its expression controlled by INS [PMID 28628672]; PPARA [PMID 19710929].
TMEM115 is affected by 3-isobutyl-1-methyl-7H-xanthine [PMID 28628672]; Arsenic [PMID 25304211]; FR900359 [PMID 37730182]; aristolochic acid A [PMID 33212167]; atrazine [PMID 22378314]; benzo[a]pyrene [PMID 27901495]; bisphenol F [PMID 28628672]; cobalt dichloride [PMID 19320972]; cyclosporin A [PMID 25562108, 27989131]; dexamethasone [PMID 28628672]; disodium selenite [PMID 18175754]; indometacin [PMID 28628672]; leflunomide [PMID 28988120]; paracetamol [PMID 22230336]; pirinixic acid [PMID 19710929]; quercetin [PMID 35688186]; urethane [PMID 28818685].